EC 2.4.2.64: tRNA-guanosine(34) queuine transglycosylase

Other names: guanine insertion enzyme; Q-insertase; queuine(34) transfer ribonucleate ribosyltransferase; queuine tRNA-ribosyltransferase; TGT; tRNA transglycosylase
Class: Transferases (EC 2.-.-.-) > Glycosyltransferases (EC 2.4.-.-) > Pentosyltransferases (EC 2.4.2.-)
Reaction catalysed:
- guanosine(34) in tRNA + queuine = queuosine(34) in tRNA + guanine
Rhea reactions: guanosine(34) in tRNA + queuine = queuosine(34) in tRNA + guanine (RHEA:16633)
Comments:
- Certain prokaryotic and eukaryotic tRNAs contain the modified base queuine at position 34.
- In eukaryotes and a small number of prokaryotes queuine is salvaged and incorporated into tRNA directly via a base-exchange reaction, replacing guanine. cf. EC 2.4.2.29.
Cofactors recorded on its proteins: Zn(2+) (10)

Swiss-Prot proteins (10 in 10 organisms):
- Caenorhabditis briggsae: tgt-1 (A8X0P0)
- Caenorhabditis elegans: tgt-1 (Q23623)
- Danio rerio (Zebrafish) (Brachydanio rerio): qtrt1 (Q7SYK1)
- Drosophila melanogaster (Fruit fly): Tgt (Q9VPY8)
- Homo sapiens (Human): QTRT1 (Q9BXR0)
- Mus musculus (Mouse): Qtrt1 (Q9JMA2)
- Rattus norvegicus (Rat): Qtrt1 (Q4QR99)
- Schizosaccharomyces pombe (strain 972 / ATCC 24843) (Fission yeast): SPAC1687.19c (O94460)
- Xenopus laevis (African clawed frog): qtrt1 (Q4QQY7)
- Xenopus tropicalis (Western clawed frog) (Silurana tropicalis): qtrt1 (Q28HC6)
